Ribulose bisphosphate carboxylase large chain (Solyc00g203660.1, UniProt K4ARX4)

Organism: not recorded

Reactions catalysed:
D-Ribulose 1,5-bisphosphate + Oxygen => 3-Phosphoglyceric acid + 2 Hydrogen Ion + Phosphoglycolic acid